Reaction: NAD+ + Codeine <-> NADH + H+ + 7,8-Didehydro-4,5-epoxy-3-methoxy-17-methoxy-(5_)-morphinan-6-one (SABIO-RK)
MetaNetX Reaction: MNXR129361

Cavia porcellus: morphine 6-dehydrogenase (EC 1.1.1.218). Source: Purification and characterization of guinea pig liver morphine 6-dehydrogenase (PMID 2580834).
  Codeine + NAD+ => H+ + NADH + 7,8-Didehydro-4,5-epoxy-3-methoxy-17-methoxy-(5_)-morphinan-6-one; tissue liver; rate law Michaelis-Menten; pH 9.7, 25 °C; concentration(NAD+) 0.001 M, Vmax 7.833e-06 katal g^-1, Vmax/Km(Codeine) 0.098 katal M^-1 g^-1, Km(Codeine) 7.9e-05 M